Organism: Homo sapiens

Receptors in cell-cell communication lists:
- GUCY1A1 (Guanylate cyclase soluble subunit alpha-1): listed by NeuronChatDB; Gas
- GUCY1A2 (Guanylate cyclase soluble subunit alpha-2): listed by NeuronChatDB; Gas
- GUCY1B1 (Guanylate cyclase soluble subunit beta-1): listed by NeuronChatDB; Gas
- GUCY1B2 (Putative guanylate cyclase soluble subunit beta-2): listed by NeuronChatDB; Gas

Ligand: CO (made or released through HMOX1+HMOX2)